Organism: Citrobacter koseri ATCC BAA-895
Source: RegPrecise 3
Regulator type: RNA regulatory element
Size: 8 genes in 1 operons
Method: comparative genomics reconstruction; positions are relative to the first gene's start codon

Regulated operons:
Operon hisG-hisD-hisC-hisB-hisH-hisA-hisF-hisI
  Element: ACCATCATCACCATC... at -82 (score 126.6)
  hisG (CKO_00766): ATP phosphoribosyltransferase (EC 2.4.2.17)
  hisD (CKO_00765): Histidinol dehydrogenase (EC 1.1.1.23)
  hisC (CKO_00764): Histidinol-phosphate aminotransferase (EC 2.6.1.9)
  hisB (CKO_00763): Histidinol-phosphatase (EC 3.1.3.15) / Imidazoleglycerol-phosphate dehydratase (EC 4.2.1.19)
  hisH (CKO_00762): Imidazole glycerol phosphate synthase amidotransferase subunit (EC 2.4.2.-)
  hisA (CKO_00761): Phosphoribosylformimino-5-aminoimidazole carboxamide ribotide isomerase (EC 5.3.1.16)
  hisF (CKO_00760): Imidazole glycerol phosphate synthase cyclase subunit (EC 4.1.3.-)
  hisI (CKO_00759): Phosphoribosyl-AMP cyclohydrolase (EC 3.5.4.19) / Phosphoribosyl-ATP pyrophosphatase (EC 3.6.1.31)

Regulon: His_leader regulon
Biological process: Histidine biosynthesis
Regulator family: RF00514
Regulog: His_leader - Enterobacteriales
